Pathway figure: Schematic diagram illustrating the effect of glioma CEBPD suppression on immune response through sEV miR-4257/miR-3156 targeting of IL-12 in M1 macrophages
Paper: CCAAT/enhancer-binding protein delta regulates miRs-4257 and 3156 to attenuate the interleukin 12 through small extracellular vesicle transmission in glioblastoma. Yu-Yi Chu, et al. Cancer Cell Int. 2026;26(NA). PMC13041471, F8
Automatic matches of the figure's words to Homo sapiens gene names (unchecked): MIR4257, CEBPD, FCN2, GCHFR, IL12A, CDK5R1, UPK3B, IL9, RPSA, MAPK1, PSMD7, TP63, ARHGEF2, RABEPK, LANCL1, EBNA1BP2, BRMS1L, ARMH1, H3P28

Caption: Schematic diagram illustrating the effect of glioma CEBPD suppression on immune response through sEV miR-4257/miR-3156 targeting of IL-12 in M1 macrophages. Glioma CEBPD activates the transcription of miR-4257 and miR-3156 through direct regulation. These microRNAs, transmitted via sEVs, target M1 macrophages to reduce IL-12 transcription and expression. This pathway demonstrates that glioma CEBPD contributes to immunosuppression by regulating microRNAs and targeting tumor-associated macrophages through sEV transmission
